Curated chemical-gene interactions, Comparative Toxicogenomics Database
Organism: Homo sapiens

The compound results in decreased activity of protein:
- ACHE (PMID 33844597)

Compound: azasetron (MeSH C070671)
